Possible Homo sapiens genes, matched automatically to the figure's text: BMF, BAX, BAD, BID, BCL2, FADD

Caption: Schematic representation of key events in the apoptotic pathway and regulation of apoptosis by sphingolipids. There are two main apoptotic pathways. A Extrinsic pathway is triggered when cell death ligands (e.g., FasL, APO-2L, TRAIL, TNF) bind to their respective death-receptors (e.g., Fas, DR4, DR5, TNF-R1) and initiates pro-caspase-8 activation by recruiting FADD. Activation of caspase-8 results in cleavage of effector caspases, such as caspase-3,-6,-7, which are involved in the core apoptosis pathway. Furthermore, caspase-8 can truncate BID (tBID), which later induces the intrinsic pathway. B The intrinsic pathway can be directly initiated by a variety of stress signals. Stress signals initiate DNA damage and p53 phosphorylation, which leads to the up-regulation of BH3 only proteins and consequently results in mitochondrial translocation and oligomerization of BAX/BAK, followed by MOMP. Mitochondrial damage leads to cytochrome c release into the cytoplasm. Cytosolic cytochrome c binds to the pro-apoptotic factor Apaf-1 (in the presence of dATP) to form an apoptosome. Apoptosomes then activate caspase-9, which later leads to the activation of caspases-3 and-7, and subsequently to nuclear fragmentation and also chromatin condensation. Sphingolipids have been shown to modulate apoptosis at multiple steps of the process. Sphingolipids may directly affect mitochondria, a strategic center in the control of apoptosis. Ceramide forms channels in mitochondrial outer membranes and promotes the release of cytochrome c for caspase-9 activation. Ceramide channel formation has also shown to be inhibited by dihydroceramide. Furthermore, ceramide generates reactive oxygen species (ROS) via inhibition of mitochondrial complex III. The apoptotic action of ceramide could also be mediated by the recruitment and activation of pro-apoptotic Bax at the mitochondria through the PP2A-dependent dephosphorylation of Bax and formation of mitochondrial ceramide-rich macrodomains (MCRMs). aSMase-released ceramide binds directly to lysosomal protease cathepsin D, leading to cathepsin D activation, resulting in cleavage of the BH3-only protein BID and induction of the mitochondrial pathway of apoptosis. Sphingosine has been shown to downregulate expression of anti-apoptotic proteins, Bcl-2 and Bcl-xL, to enhance apoptosis. While ceramide-mediated activation of pro-apoptotic protein, BAD, promotes apoptosis, S1P suppresses apoptosis via BAD inactivation
Paper: Sphingolipids as cell fate regulators in lung development and disease. Joyce Lee, et al. Apoptosis. 2015;20(5):740-757. PMC4376961, F2
Pathway figure: Key events in the apoptotic pathway and regulation of apoptosis by sphingolipids
